Leu_leader regulon
Serratia proteamaculans 568, RegPrecise 3

Biological process: Branched-chain amino acid biosynthesis
Regulator family: RF00512
Regulog: Leu_leader - Enterobacteriales
Regulator type: RNA regulatory element
Size: 4 genes in 1 operons
Method: comparative genomics reconstruction; positions are relative to the first gene's start codon

Regulated operons:
- leuA-leuB-leuC-leuD. Element: TAGAGAGCTGAACCG... at -190 (score 97.3). Genes: leuA (Spro_0745): 2-isopropylmalate synthase (EC 2.3.3.13); leuB (Spro_0744): 3-isopropylmalate dehydrogenase (EC 1.1.1.85); leuC (Spro_0743): 3-isopropylmalate dehydratase large subunit (EC 4.2.1.33); leuD (Spro_0742): 3-isopropylmalate dehydratase small subunit (EC 4.2.1.33).
